One subsystem of iEC1356_Bl21DE3, a genome-scale metabolic model of Escherichia coli BL21(DE3): 2 reactions and 4 genes.
The model file names no subsystems; reactions are grouped by the subsystem or pathway that their identifiers have in BiGG, VMH, KEGG or MetaCyc, so a group may be only a fragment of its pathway.

1. 6 aminopenicillanic acid transport via outer membrane porin
   6 Aminopenicillanic acid [extracellular space] <-> 6 Aminopenicillanic acid [periplasm]
   Genes: ECD_RS01245 or ECD_RS04955 or ECD_RS07200 or ECD_RS11120
   MetaNetX MNXR95094

2. Penicillin transport via outer membrane porin
   Penicillin G [extracellular space] <-> Penicillin G [periplasm]
   Genes: ECD_RS01245 or ECD_RS04955 or ECD_RS07200 or ECD_RS11120
   MetaNetX MNXR102484

Subsystem: penicillin breakdown